Organism: Oryctolagus cuniculus
Source: iPTMnet
Note: the organism is that of the substrates

Substrates (phosphorylation sites) (1):
- GYS1 (glycogen synthase 1): S641 (UniProt); S645 (UniProt); S649 (UniProt); S653 (UniProt); PMID 14593110, 2820993

Enzyme: GSK3-beta
